MNXR200074: reaction in the MetaNetX namespace

Reaction: 13,14-dihydro-prostaglandin F3alpha + Acceptor = 15-dehydro-13,14-dihydro-prostaglandin F3alpha + a reduced two electron carrier
Not balanced or not checked.
Compounds:
- 13,14-dihydro-prostaglandin F3alpha (MNXM1559886; metacycM:CPD-26015), C20H33O5, charge -1, SMILES CC/C=C\C[C@H](O)CC[C@@H]1[C@@H](C/C=C\CCCC(=O)[O-])[C@@H](O)C[C@H]1O
- Acceptor (MNXM8975; keggC:C00028)
- 15-dehydro-13,14-dihydro-prostaglandin F3alpha (MNXM1559888; metacycM:CPD-26017), C20H31O5, charge -1, SMILES CC/C=C\CC(=O)CC[C@@H]1[C@@H](C/C=C\CCCC(=O)[O-])[C@@H](O)C[C@H]1O
- a reduced two electron carrier (MNXM36; metacycM:Donor-H2), H4*, charge 0, SMILES [H][*]([H])([H])[H]

The same reaction in each source database:
- MetaCyc RXN-23485: 13,14-dihydro-prostaglandin F3alpha + an oxidized electron carrier <= 15-dehydro-13,14-dihydro-prostaglandin F3alpha + a reduced two electron carrier
